Possible Homo sapiens genes, matched automatically to the figure's text: PPY, PAEP, WDTC1

Caption: Relative transcript levels for genes from the shikimate and aromatic specific pathways. Metabolic transcription analysis of genes related to the shikimate pathway and specific aromatic amino acid pathways. Metabolites abbreviations: PEP, phosphoenolpyruvate; E4P, erythrose 4-phosphate; DAHP, 3-deoxy-D-arabino-heptulosonate-7-phosphate; DHQ, 5-dehydroquinate; DHS, 5-dehydroshikimate; SHIK, shikimate; S3P, shikimate 5-phosphate; ESPS, 3-enolpyruvylshimate-5-phosphate; CHO, chorismate; PPA, prephenate; PPY, phenylpyruvate; HPP, 4-hydroxyphenylpyruvate; ANTA, anthranilate; PRAA, N-(5'-Phosphoribosyl)-anthranilate; CDRP, enol-1-o-carboxyphenylamino-1-deoxy-ribulose phosphate; I3GP, indol-3-glycerol phosphate; IND, indole; L-Phe, phenylalanine; L-Tyr, tyrosine; L-Trp, tryptophan, L-Ser, serine; L-Gln, glutamine; L-Glu, glutamate.
Paper: Metabolic transcription analysis of engineered Escherichia coli strains that overproduce L-phenylalanine. José Luis Báez-Viveros, et al. Microb Cell Fact. 2007;6:30-30. PMC2089068, F5
Pathway figure: Relative transcript levels for genes from the shikimate and aromatic specific pathways
